Glycerolipid metabolism in Mesocricetus auratus (Golden hamster)

Class: Lipid metabolism

Member: Diacylglycerol kinase eta, gene DGKH, UniProt Q64398, EC 2.7.1.107
  a 1,2-diacyl-sn-glycerol + ATP => a 1,2-diacyl-sn-glycero-3-phosphate + ADP + H(+) [RHEA:10272] PMID:8702685
  1,2-di-(9Z-octadecenoyl)-sn-glycerol + ATP => 1,2-di-(9Z-octadecenoyl)-sn-glycero-3-phosphate + ADP + H(+) [RHEA:40327] PMID:8702685
  Location: Cytoplasm. Cell membrane
  Function: Diacylglycerol kinase that converts diacylglycerol/DAG into phosphatidic acid/phosphatidate/PA and regulates the respective levels of these two bioactive lipids (PubMed:8702685). Thereby, acts as a central switch between the signaling pathways activated by these second messengers with different cellular targets and opposite effects in numerous biological processes (Probable). Plays a key role in promoting cell growth (By similarity). Activates the Ras/B-Raf/C-Raf/MEK/ERK signaling pathway induced by EGF. Regulates the recruitment of RAF1 and BRAF from cytoplasm to membranes and their heterodimerization (By similarity).
  Evidence for the pathway: curator inference (PMID:8702685)
